quorum signal AI-2 exporter (AI-2 transport protein TqsA, tqsA, UniProt P0AFS5)

Organism: Escherichia coli K-12

Transport:
(2R,4S)-2-methyl-2,3,3,4-tetrahydroxytetrahydrofuran: Cytosol => Periplasmic Space (Active); transporter in Inner Membrane
(2R,4S)-2-methyl-2,3,3,4-tetrahydroxytetrahydrofuran: Periplasmic Space => Extracellular Space (Active); transporter in Outer Membrane

Function:
Controls the transport of the quorum-sensing signal AI-2